Reaction: aurachin-B,NADPH:oxygen oxidoreductase (2',3'-epoxidizing)
KEGG reaction R12052

Equation:
Aurachin B + NADPH + H+ + Oxygen <=> Aurachin B epoxide + NADP+ + H2O

Compounds:
H2O (C00001, H2O)
NADPH (C00005, C21H30N7O17P3)
NADP+ (C00006, C21H29N7O17P3)
Oxygen (C00007, O2)
H+ (C00080, H)
Aurachin B (C21140, C25H33NO2)
Aurachin B epoxide (C21874, C25H33NO3)

Substrate-product pairs:
Aurachin B / Aurachin B epoxide (RC03133)

Pathways:
Biosynthesis of various antibiotics (map00998)
Metabolic pathways (map01100)
Biosynthesis of secondary metabolites (map01110)

Modules:
Aurachin biosynthesis, anthranilate => aurachin A (M00848)

Enzymes:
(EC 1.14.13.-)

Orthologs:
aurachin B monooxygenase (auaJ, K22801)
